Type: complex
Organism: Homo sapiens

Curated causal relations that act on it:
- CCNC (Cyclin-C) is a component of [this complex].
  Evidence (PMID 25344755; Homo sapiens, MOLT-16 cell): Cyclin C was cloned as a growth-promoting G1 cyclin, and was also shown to regulate gene transcription. Here we report that in vivo cyclin C acts as a haploinsufficient tumor suppressor, by controlling Notch1 oncogene levels. Cyclin C activates an "orphan" CDK19 kinase, as well as CDK8 and CDK3.
- CDK3 (Cyclin-dependent kinase 3) is a component of [this complex].
  Evidence (PMID 25344755; Homo sapiens, MOLT-16 cell): Cyclin C was cloned as a growth-promoting G1 cyclin, and was also shown to regulate gene transcription. Here we report that in vivo cyclin C acts as a haploinsufficient tumor suppressor, by controlling Notch1 oncogene levels. Cyclin C activates an "orphan" CDK19 kinase, as well as CDK8 and CDK3.

Regulated entity: CyclinC/CDK3
Identifier: SIGNOR-C545
Members: CCNC, CDK3